A drug

[Properties]
  Formula: C22H24N2O8. HCl
  Exact mass: 480.1299
  Mol weight: 480.89

[Efficacy]
  Antibiotic, Protein biosynthesis inhibitor

[Targets]
  30S ribosomal subunit

[Pathways of the targets]
  Ribosome (ko03010)

[Class]
  Antibacterial
  DG01197  Tetracycline antibiotic

The drug described above: Doxycycline hydrochloride
KEGG drug D07877
Also called: Vibramycin (TN)

[Classification]
  Anatomical Therapeutic Chemical (ATC) classification > A ALIMENTARY TRACT AND METABOLISM > A01 STOMATOLOGICAL PREPARATIONS > A01A STOMATOLOGICAL PREPARATIONS > A01AB Antiinfectives and antiseptics for local oral treatment > A01AB22 Doxycycline
  Anatomical Therapeutic Chemical (ATC) classification > J ANTIINFECTIVES FOR SYSTEMIC USE > J01 ANTIBACTERIALS FOR SYSTEMIC USE > J01A TETRACYCLINES > J01AA Tetracyclines > J01AA02 Doxycycline
  Drug groups > Antibacterial > DG01197  Tetracycline antibiotic > DG00008  Doxycycline
  Antimicrobials > Antibacterials > Protein biosynthesis inhibitor > Tetracycline

[Comment]
  ATC code: A01AB22 J01AA02
  Chemical structure group: DG00008
  Product (DG00008): D00307<US> D02129<JP/US>

[Cross-references]
  CAS: 10592-13-9
  PubChem: 96024573
  ChEBI: 652992
  LigandBox: D07877
  J-GLOBAL: J369.073C
